MNXR130799: alpha-galactosidase

Reaction: alpha-D-galactose (MNXM1364486) + 3-nitrophenol (MNXM14595) = m-Nitrophenyl-alpha-D-galactoside (MNXM168276) + H2O (WATER)
Mass and charge balanced.
Compounds:
- alpha-D-galactose (MNXM1364486; chebi:28061), C6H12O6, charge 0, SMILES OC[C@H]1O[C@H](O)[C@H](O)[C@@H](O)[C@H]1O
- 3-nitrophenol (MNXM14595; chebi:34346), C6H5NO3, charge 0, SMILES O=[N+]([O-])C1=CC=CC(O)=C1
- m-Nitrophenyl-alpha-D-galactoside (MNXM168276; sabiorkM:26994), C12H15NO8, charge 0, SMILES O=[N+]([O-])C1=CC(O[C@H]2O[C@H](CO)[C@H](O)[C@H](O)[C@H]2O)=CC=C1
- H2O (WATER; mnx:WATER), H2O, charge 0, SMILES [H]O[H]
EC numbers: 3.2.1.22 (alpha-galactosidase)

The same reaction in each source database:
- SABIO-RK 11792: H2O + m-Nitrophenyl-alpha-D-galactoside = alpha-D-Galactose + 3-Nitrophenol
